Secondary metabolite biosynthesis in Menisporopsis theobromae

Class: Secondary metabolite biosynthesis

Member: Partially reducing polyketide synthase men1, gene men1, UniProt A0A6F9DXA0, EC 2.3.1.-
  Cofactors: pantetheine 4'-phosphate
  Function: Partially reducing polyketide synthase; part of the gene cluster that mediates the biosynthesis of menisporopsin A, a bioactive macrocyclic polylactone (PubMed:30556556). The biosynthesis of menisporopsin A is performed by a reducing (man1) and a non-reducing (men2) polyketide synthase that catalyze the formation of each menisporopsin A subunits, while the esterification and cyclolactonization activities are probably peformed by the unusual thioesterase domain of men2 (PubMed:30556556). First, a reduced diketide intermediate, 3-hydroxybutyryl-S-ACP is produced by men1 and transferred to men2; this is followed by a second reduced diketide which is further elongated using 3 units of malonyl-coA to form a reduced pentaketide. The cyclization of this intermediate by the PT domain forms the second subunit, 2,4-dihydroxy-6-(2-hydroxy-n-propyl)benzoyl-S-ACP (PubMed:30556556). The TE domain of men2 then esterifies the secondary hydroxyl group on the side chain of the second subunit with the acyl-TE of the first subunit to form the first ester intermediate (PubMed:30556556). This process occurs iteratively to form a linear tetraester intermediate (PubMed:30556556). The final subunit is formed by a similar process, except that an extra malonyl-CoA is required in an additional elongation step to form a reduced hexaketide intermediate, and the carbonyl group next to the secondary hydroxyl group is reduced by a trans-acting ketoreductase (PubMed:30556556). Again, the PT domain catalyzes cyclization to form the largest subunit, 2,4-dihydroxy-6-(2,4-dihydroxy-n-pentyl) benzoyl-S-ACP (PubMed:30556556). Then the linear pentaester intermediate is formed (PubMed:30556556). In this step, if the intermediate transfer rate is slow, intra- molecular cyclization involving the secondary hydroxyl group of the pentaester intermediate may occur to form menisporopsin B (PubMed:30556556). Alternatively, transfer of the pentaester intermediate to the TE domain would allow cyclolactonization to be catalyzed by the TE to form menisporopsin A (PubMed:30556556).
  Evidence for the pathway: experimental (PMID:30556556)
Member: Non-reducing polyketide synthase men2, gene men2, UniProt A0A6F9DYX9, EC 2.3.1.-
  Cofactors: pantetheine 4'-phosphate
  Function: Non-reducing polyketide synthase; part of the gene cluster that mediates the biosynthesis of menisporopsin A, a bioactive macrocyclic polylactone (PubMed:30556556). The biosynthesis of menisporopsin A is performed by a reducing (man1) and a non-reducing (men2) polyketide synthase that catalyze the formation of each menisporopsin A subunits, while the esterification and cyclolactonization activities are probably peformed by the unusual thioesterase domain of men2 (PubMed:30556556). First, a reduced diketide intermediate, 3-hydroxybutyryl-S-ACP is produced by men1 and transferred to men2; this is followed by a second reduced diketide which is further elongated using 3 units of malonyl-coA to form a reduced pentaketide. The cyclization of this intermediate by the PT domain forms the second subunit, 2,4-dihydroxy-6-(2-hydroxy-n-propyl)benzoyl-S-ACP (PubMed:30556556). The TE domain of men2 then esterifies the secondary hydroxyl group on the side chain of the second subunit with the acyl-TE of the first subunit to form the first ester intermediate (PubMed:30556556). This process occurs iteratively to form a linear tetraester intermediate (PubMed:30556556). The final subunit is formed by a similar process, except that an extra malonyl-CoA is required in an additional elongation step to form a reduced hexaketide intermediate, and the carbonyl group next to the secondary hydroxyl group is reduced by a trans-acting ketoreductase (PubMed:30556556). Again, the PT domain catalyzes cyclization to form the largest subunit, 2,4-dihydroxy-6-(2,4-dihydroxy-n-pentyl) benzoyl-S-ACP (PubMed:30556556). Then the linear pentaester intermediate is formed (PubMed:30556556). In this step, if the intermediate transfer rate is slow, intra- molecular cyclization involving the secondary hydroxyl group of the pentaester intermediate may occur to form menisporopsin B (PubMed:30556556). Alternatively, transfer of the pentaester intermediate to the TE domain would allow cyclolactonization to be catalyzed by the TE to form menisporopsin A (PubMed:30556556).
  Evidence for the pathway: experimental (PMID:30556556)
